Pathway figure: Biosynthesis of shikimate-like products in animals
Paper: The biosynthetic diversity of the animal world. Joshua P. Torres, et al. J Biol Chem. 2019 Nov 15;294(46):17684-17692. PMC6873205, F2

Caption: Biosynthesis of shikimate-like products in animals. Similar enzymes DDGS and EEVS use substrate SH7P and convert it into cyclitols. The gadusol pathway is found in vertebrates and other animals, whereas the shinorine pathway is found in bacteria, with related pathways found in some animals. Colored dots show the origin of carbon atoms in SH7P. MT, methyltransferase; MT-Ox, methyltransferase-oxidase.
